SKI2 (SGD:S000004390)
GO-CAM causal activity model. Organism: Saccharomyces cerevisiae S288C.

Annotated activities:
- SKI2 has mRNA binding [high throughput direct assay: PMID 23222640]
- SKI2 acts in nuclear-transcribed mRNA catabolic process [mutant phenotype: PMID 10611222]
- SKI2 acts in nuclear-transcribed mRNA catabolic process, non-stop decay [mutant phenotype: PMID 11910110]
- SKI2 acts in nuclear-transcribed mRNA catabolic process, 3'-5' exonucleolytic nonsense-mediated decay [mutant phenotype: PMID 12881429]
Other statements:
- SKI2 (located in cytoplasm) [direct assay: PMID 23222640]
- SKI2 (part of Ski complex) [physical interaction: PMID 18042677]